L-tryptophan degradation via pyruvate pathway in Vibrio cholerae serotype O1 (strain M66-2)

Class: Amino-acid degradation

Sub-pathway: indole and pyruvate from L-tryptophan
Step 1 of 1: Tryptophanase, gene tnaA (VCM66_A0159), UniProt C3LUI5, EC 4.1.99.1
  L-tryptophan + H2O = indole + pyruvate + NH4(+) [RHEA:19553]
  Cofactors: pyridoxal 5'-phosphate
  Evidence for the pathway: by sequence model
